# GITRL signalling
Organism: Mus musculus
Source: CellChatDB v2

Ligand -> receptor pairs (+ joins subunits):
1. Tnfsf18 -> Tnfrsf18 (secreted signaling; KEGG: mmu04060)

Ligand-side genes: Tnfsf18 (Tumor necrosis factor ligand superfamily member 18)
Receptor genes: Tnfrsf18 (Tumor necrosis factor receptor superfamily member 18)